A lipid-related gene of Arabidopsis thaliana (LIPID MAPS Proteome Database).

GO function: hydrolase activity (IEA)
GO process: lipid metabolic process (IEA)
Domains: Alpha/Beta hydrolase fold; Fungal lipase-like domain

The entry described above is AT1G56630, alpha/beta-Hydrolases superfamily protein (Arabidopsis thaliana).